A human disease entry

Pathogens
Taenia solium

Drugs
Albendazole

The disease described above: Cysticercosis
KEGG disease H01047
Category: Parasitic infectious disease

Taenia solium, the pork tapeworm, is endemic in many poorer countries of Latin America, Africa, and Asia, where pigs are raised. Human infection with T. solium occurs after ingestion of undercooked pork infected with cysticerci. The larval stage of T. solium infects the human nervous system, causing neurocysticercosis. Neurocysticercosis causes acquired epilepsy and death.

Classification
Human diseases in ICD-11 classification > 01 Certain infectious or parasitic diseases > Parasitic diseases > Helminthiases > Diseases due to cestodes > 1F70  Cysticercosis
Genome-based classification of infectious diseases > Parasitic infections (animals) > Infections caused by flat worms

Comment
Intermediate host: Pig

Cross-references
ICD-11: 1F70
MeSH: D003551

References
Garcia HH et al. Cysticercosis of the central nervous system: how should it be managed? Curr Opin Infect Dis 24:423-7 (2011) doi:10.1097/QCO.0b013e32834a1b20
Garcia HH et al. Taenia solium cysticercosis. Lancet 362:547-56 (2003) doi:10.1016/S0140-6736(03)14117-7
Garcia HH and Del Brutto OH. Taenia solium cysticercosis. Infect Dis Clin North Am 14:97-119, ix (2000) doi:10.1016/S0891-5520(05)70220-8
Willingham AL 3rd and Engels D. Control of Taenia solium cysticercosis/taeniosis. Adv Parasitol 61:509-66 (2006) doi:10.1016/S0065-308X(05)61012-3
Montresor A and Palmer K. Taeniasis/cysticercosis trend worldwide and rationale for control. Parasitol Int 55 Suppl:S301-3 (2006) doi:10.1016/j.parint.2005.11.045
Del Brutto OH. Neurocysticercosis: a review. ScientificWorldJournal 2012:159821 (2012) doi:10.1100/2012/159821
White AC Jr. Neurocysticercosis: updates on epidemiology, pathogenesis, diagnosis, and management. Annu Rev Med 51:187-206 (2000) doi:10.1146/annurev.med.51.1.187
